CTU1
Organism: Homo sapiens
Identifier: Q7Z7A3
Protein name: Cytoplasmic tRNA 2-thiolation protein 1

Regulation collected from pathway and interaction resources:
1. Binding partners, no direction known: URM1 [DIP, HINT, IntAct; PMID 19017811, 21209336]

Intercellular roles and location: intracellular